Lipoprotein biosynthesis (diacylglyceryl transfer) in Lactobacillus delbrueckii subsp. bulgaricus (strain ATCC BAA-365 / Lb-18)

Class: Protein modification

Member: Phosphatidylglycerol--prolipoprotein diacylglyceryl transferase, gene lgt (LBUL_0546), UniProt Q04BI8, EC 2.5.1.145
  L-cysteinyl-[prolipoprotein] + a 1,2-diacyl-sn-glycero-3-phospho-(1'-sn-glycerol) = an S-1,2-diacyl-sn-glyceryl-L-cysteinyl-[prolipoprotein] + sn-glycerol 1-phosphate + H(+) [RHEA:56712]
  Location: Cell membrane; Multi-pass membrane protein
  Function: Catalyzes the transfer of the diacylglyceryl group from phosphatidylglycerol to the sulfhydryl group of the N-terminal cysteine of a prolipoprotein, the first step in the formation of mature lipoproteins.
  Evidence for the pathway: by sequence model
